Organism: Mus musculus

Receptors in cell-cell communication lists:
1. Ar (Androgen receptor): listed by CellChatDB v2; DHT signalling; non-protein signaling

Ligand: DHT (made or released through Srd5a2)